Reaction: S-Adenosyl-L-methionine + Protein L-isoaspartate <-> S-Adenosyl-L-homocysteine + Protein L-isoaspartate methyl ester (SABIO-RK)

Homo sapiens: protein-L-isoaspartate(D-aspartate) O-methyltransferase (EC 2.1.1.77), PCMT1 (P22061). Source: New findings on SNP variants of human protein L-isoaspartyl methyltransferase that affect catalytic activity, thermal stability, and aggregation (PMID 29856810).
  S-Adenosyl-L-methionine + Protein L-isoaspartate => S-Adenosyl-L-homocysteine + Protein L-isoaspartate methyl ester; rate law Michaelis-Menten; recombinant; pH 6.4, 30 °C; concentration(unknown compound) 0.001 mg/ml, concentration(S-Adenosyl-L-methionine) 1e-05 M, concentration(Protein L-isoaspartate) 3e-06 to 3e-05 M, Km(Protein L-isoaspartate) 7.5e-06 ± 2.4e-06 M
  Protein L-isoaspartate + S-Adenosyl-L-methionine => Protein L-isoaspartate methyl ester + S-Adenosyl-L-homocysteine
  S-Adenosyl-L-methionine + Protein L-isoaspartate => Protein L-isoaspartate methyl ester + S-Adenosyl-L-homocysteine